Regulog: YrdX3 - Caulobacterales
Species: Caulobacterales
Database: RegPrecise 3
Regulator family: GntR/MocR
Regulator type: Transcription factor
Genomes: Caulobacter crescentus CB15 (1 genes); Caulobacter sp. K31 (1 genes); Caulobacter segnis ATCC 21756 (1 genes)
Most common sites: ATCCATACATT-(8)-AATGTATGGAT-(10)-ATTGTAGGAAG, ATACATACATT-(8)-AATGTATGCAA-(10)-ATTGTATGGAA

Regulated gene orthologs, most conserved first:
- COG5349 (conserved hypothetical protein in cyt c oxidase gene clusters): 3 of 3 genomes (CC3115, Caul_2484, Cseg_0842)
